A KEGG ortholog group

Pathways
mRNA surveillance pathway (map03015)

Functional classification
KEGG Orthology (KO) > Brite Hierarchies > Protein families: metabolism > Protein kinases
KEGG Orthology (KO) > Brite Hierarchies > Protein families: genetic information processing > Messenger RNA biogenesis
Enzymes > 2. Transferases > 2.7  Transferring phosphorus-containing groups > 2.7.11  Protein-serine/threonine kinases > 2.7.11.1  non-specific serine/threonine protein kinase
Protein kinases > Serine/threonine kinases: Other > PIKK family [OT]
Messenger RNA biogenesis > Eukaryotic type > mRNA surveillance and transport factors > Surveillance factors > Other surveillance factors
Messenger RNA biogenesis > Eukaryotic type > mRNA surveillance and transport factors > mRNA cycle factors > Common to processing body (P body) and stress granule

The ortholog described above: serine/threonine-protein kinase SMG1
KEGG ortholog K08873
Symbol: SMG1
EC: 2.7.11.1

Genes in model organisms
Homo sapiens (human): SMG1
Mus musculus (house mouse): Smg1
Drosophila melanogaster (fruit fly): nonC
Caenorhabditis elegans (nematode): smg-1
Rattus norvegicus (rat): Smg1
Danio rerio (zebrafish): smg1
Oryza sativa japonica (Japanese rice): 4334045

References
Brown JA et al. A novel role for hSMG-1 in stress granule formation. Mol Cell Biol 31:4417-29 (2011) doi:10.1128/MCB.05987-11
Denning G et al. Cloning of a novel phosphatidylinositol kinase-related kinase: characterization of the human SMG-1 RNA surveillance protein. J Biol Chem 276:22709-14 (2001) doi:10.1074/jbc.C100144200
